SynGO synapse annotation of Snap47
GO-CAM causal activity model. Organism: Rattus norvegicus.
Rationale: Figure 10. Quantitative immunoelectron microscopy of SNAP47 immunolabeling in glutamatergic neurons of the rat hippocampus shows labeling on mossy fiber boutons and postsynaptic spines of CA3 pyramidal cells. Labeling for SNAP47 was present in most presynaptic terminals, but at a level lower than that detected in postsynaptic compartments. Fig 11. Ultrastructural localization of SNAP47 in axon terminals and dendrites of GABAergic INs of the mouse hippocampus gives similar result: expression in pre- and postsynaptic neurons 23/10/2017 Pim - In Fig.8/9 the authors show that SNAP47; SNAP-47 is present both pre- and postsynaptically in the Mossy Fiber Projection System of the rat (using ZnT3 and PSD95 as resp. pre and postsynaptic markers). In the mouse, SNAP47; SNAP-47 is predominantly located at the postsynapse (clearly different from the rat species).. Experimental description: M&M: +ambiguous + "In order to identify the precise subcellular localization of SNAP47 protein in mouse and rat hippocampal neuron, we combined freeze substitution, low temperature embedding and postembedding immunogold labeling". In text with Fig 10: we next examined the MF projection in the rat hippocampus. In text with Fig 11: Ultrastructural localization of SNAP47 in axon terminals and dendrites of GABAergic INs of the mouse hippocampus
Gene products: Snap47

Annotated activities:
1. activity of Snap47 [confocal microscopy, electron microscopy, immunodetection assay: PMID 28751858]
   occurs in: postsynaptic density (part of hippocampal mossy fiber to CA3 synapse) [PMID 28751858]